hypothetical protein (PA4863)

Organism: Pseudomonas aeruginosa PAO1
Location: Unknown
Specific function: N-acetyltransferase activity